Organism: Homo sapiens

Regulation collected from pathway and interaction resources:
1. NFE2L2 (Nuclear factor erythroid 2-related factor 2) regulates transcription of [this gene product] [TransmiR; PMID 22581777]

Target: hsa-miR-617
Identifier: MIMAT0003286